Regulon: T-box(Thr) regulon
Species: Clostridium sp. OhILAs
Database: RegPrecise 3
Biological process: Amino acid metabolism
Effector: Thr-tRNA
Regulator family: RF00230
Regulog: T-box(Thr) - Clostridiaceae
Regulator type: RNA regulatory element
Size: 3 genes in 2 operons
Method: comparative genomics reconstruction; positions are relative to the first gene's start codon

Regulated operons:
- Clos_0845-ilvA. Element: CAAAGACAGTGATGA... at -439 (score 96.4). Genes: Clos_0845: Membrane protein; ilvA (Clos_0846): Threonine dehydratase (EC 4.3.1.19).
- thrZ. Element: TACTTTAGCATTGAA... at -322 (score 99.2). Genes: thrZ (Clos_1980): Threonyl-tRNA synthetase (EC 6.1.1.3).
